RHEA:75547: 2 (3R)-3-isocyanylbutanoyl-[ACP] + L-lysine + 2 NADPH + ATP = (2S)-2,6-bis[(3R)-3-isocyanobutanamido]hexan-1-ol + 2 holo-[ACP] + AMP + diphosphate + 2 NADP(+)

Left side:
- 2 x (3R)-3-isocyanylbutanoyl-[ACP]: GENERIC:18456; reactive part O-[S-((3R)-3-isocyanoylbutenoyl)pantetheine-4'-phosphoryl]-L-serine residue (CHEBI:194102)
- 2 x NADPH [NADPH(4−)]: CHEBI:57783; formula C21H26N7O17P3, charge -4; SMILES NC(=O)C1=CN([C@@H]2O[C@H](COP(=O)([O-])OP(=O)([O-])OC[C@H]3O[C@@H](n4cnc5c(N)ncnc54)[C@H](OP(=O)([O-])[O-])[C@@H]3O)[C@@H](O)[C@H]2O)C=CC1
- L-lysine [L-lysinium(1+)]: CHEBI:32551; formula C6H15N2O2, charge 1; SMILES [NH3+]CCCC[C@H]([NH3+])C(=O)[O-]
- ATP [ATP(4−)]: CHEBI:30616; formula C10H12N5O13P3, charge -4; SMILES Nc1ncnc2c1ncn2[C@@H]1O[C@H](COP(=O)([O-])OP(=O)([O-])OP(=O)([O-])[O-])[C@@H](O)[C@H]1O
Right side:
- (2S)-2,6-bis[(3R)-3-isocyanobutanamido]hexan-1-ol: CHEBI:194108; formula C16H26N4O3, charge 0; SMILES [C-]#[N+][C@H](C)CC(=O)NCCCC[C@@H](CO)NC(=O)C[C@@H](C)[N+]#[C-]
- AMP [adenosine 5'-monophosphate(2−)]: CHEBI:456215; formula C10H12N5O7P, charge -2; SMILES Nc1ncnc2c1ncn2[C@@H]1O[C@H](COP(=O)([O-])[O-])[C@@H](O)[C@H]1O
- diphosphate [diphosphate(3−)]: CHEBI:33019; formula HO7P2, charge -3; SMILES O=P([O-])([O-])OP(=O)([O-])O
- 2 x holo-[ACP]: GENERIC:9685; reactive part O-(pantetheine-4'-phosphoryl)-L-serine residue (CHEBI:64479)
- 2 x NADP(+) [NADP(3−)]: CHEBI:58349; formula C21H25N7O17P3, charge -3; SMILES NC(=O)c1ccc[n+]([C@@H]2O[C@H](COP(=O)([O-])OP(=O)([O-])OC[C@H]3O[C@@H](n4cnc5c(N)ncnc54)[C@H](OP(=O)([O-])[O-])[C@@H]3O)[C@@H](O)[C@H]2O)c1
Reaction SMILES (left to right): *N[C@@H](COP(=O)([O-])OCC(C)(C)[C@@H](O)C(=O)NCCC(=O)NCCSC(=O)C[C@@H](C)[N+]#[C-])C(*)=O.*N[C@@H](COP(=O)([O-])OCC(C)(C)[C@@H](O)C(=O)NCCC(=O)NCCSC(=O)C[C@@H](C)[N+]#[C-])C(*)=O.[NH3+]CCCC[C@H]([NH3+])C(=O)[O-].NC1=NC=NC2=C1N=CN2[C@@H]1O[C@H](COP(=O)([O-])OP(=O)([O-])OP(=O)([O-])[O-])[C@@H](O)[C@H]1O.NC(=O)C1=CN([C@@H]2O[C@H](COP(=O)([O-])OP(=O)([O-])OC[C@H]3O[C@@H](N4C=NC5=C4N=CN=C5N)[C@H](OP(=O)([O-])[O-])[C@@H]3O)[C@@H](O)[C@H]2O)C=CC1.NC(=O)C1=CN([C@@H]2O[C@H](COP(=O)([O-])OP(=O)([O-])OC[C@H]3O[C@@H](N4C=NC5=C4N=CN=C5N)[C@H](OP(=O)([O-])[O-])[C@@H]3O)[C@@H](O)[C@H]2O)C=CC1>>[C-]#[N+][C@H](C)CC(=O)NCCCC[C@@H](CO)NC(=O)C[C@@H](C)[N+]#[C-].*N[C@@H](COP(=O)([O-])OCC(C)(C)[C@@H](O)C(=O)NCCC(=O)NCCS)C(*)=O.*N[C@@H](COP(=O)([O-])OCC(C)(C)[C@@H](O)C(=O)NCCC(=O)NCCS)C(*)=O.NC1=NC=NC2=C1N=CN2[C@@H]1O[C@H](COP(=O)([O-])[O-])[C@@H](O)[C@H]1O.O=P([O-])([O-])OP(=O)([O-])O.NC(=O)C1=CC=C[N+]([C@@H]2O[C@H](COP(=O)([O-])OP(=O)([O-])OC[C@H]3O[C@@H](N4C=NC5=C4N=CN=C5N)[C@H](OP(=O)([O-])[O-])[C@@H]3O)[C@@H](O)[C@H]2O)=C1.NC(=O)C1=CC=C[N+]([C@@H]2O[C@H](COP(=O)([O-])OP(=O)([O-])OC[C@H]3O[C@@H](N4C=NC5=C4N=CN=C5N)[C@H](OP(=O)([O-])[O-])[C@@H]3O)[C@@H](O)[C@H]2O)=C1
Status: approved, chemically balanced.
Cross-references: MetaCyc RXN-22665
Comment: Muti-step reaction: RHEA:82147 and RHEA:82171
Specific form of: 2 a (3R)-3-isocyanyl-fatty acyl-[ACP] + L-lysine + 2 NADPH + ATP = an isonitrile lipopeptide + 2 holo-[ACP] + AMP + diphosphate + 2 NADP(+) (RHEA:75551)

Enzymes curated in Swiss-Prot (1 proteins, 1 organisms):
- Streptomyces coeruleorubidus: scoA, Isonitrile lipopeptide synthase (P0DX16; physiological direction left-to-right; experimental; PMID:28634299, PMID:29906336)

Literature: PMID:29906336, PMID:28634299
